Pathway figure: Inflammatory pathway centered upon TNF in the process of NASH-HCC development
Paper: Recent Insights Into the Multiple Pathways Driving Non-alcoholic Steatohepatitis-Derived Hepatocellular Carcinoma. Kazuki Takakura, et al. Front Oncol. 2019;9:762. PMC6700399, Figure 1
Automatic matches of the figure's words to Homo sapiens gene names (unchecked): NDUFA13, ROS1, TNF, TLR4, STAT1, STAT3

Caption: (A) Inflammatory pathway centered upon TNF in the process of NASH-HCC development. First, high-fat diet sustains endoplasmic reticulum (ER) stress. Second, ER stress promotes the enhancement of lipogenesis and hepatic steatosis. Third, ER stress and steatosis increase reactive oxygen species (ROS) production to cause oxidative stress and the subsequent genomic instability. Fourth, ER and oxidative stress stimulate release of inflammatory mediators. Fifth, tumor necrosis factor (TNF) produced by macrophages stimulate hepatocyte proliferation and expand HCC progenitors. TNF further reinforces the inflammatory microenvironment and induces expression of related chemokines and growth factors/cytokines. (B) The effects of dysbiosis on liver fibrosis and carcinogenesis through the microbiota-liver axis. Several gut-derived factors, including gut bacteria, pathogen-associated molecular patterns (PAMPs), etc, have a strong impact on hepatic diseases via the portal vein. The intestinal permeability is also significantly enhanced, and aberrant overgrowth of intestinal bacteria has been found in most patients with NAFLD and NASH. In addition, lipopolysaccharide (LPS) in portal blood supports the augmentation of TNF-α production in Kupffer cells, through an enhanced toll-like receptor 4 (TLR4) signal. LPS-enhanced sensitivity to transforming growth factor-beta (TGF-β) results in progression toward liver fibrosis and promotion of tumorigenesis in the liver. Augmented deoxycholic acid (DCA) has been shown to cause hepatic stellate cells' senescence, thereby facilitating hepatocarcinogenesis via the senescence-associated secretory phenotype (SASP) factor. (C) Individual pathways of STAT-1-dependent NASH and STAT-3-dependent HCC from fatty liver. Activation of protumorigenic signaling pathways is stimulated in HCC. Signal transducer and activator of transcription-3 (STAT-3) signaling is key in driving the transformation of tumor progenitors and progression to HCC. The dissociation between NASH and HCC in obesity depends upon different STAT signaling pathways. Stimulated STAT-1 leads to cytotoxic T cell activation in NASH but not in HCC; in contrast, STAT-3 is responsible for T cell protein tyrosine phosphatase (TCPTP) inactivation that promotes HCC in obesity, independent of T cell recruitment.
